Relations of Homo sapiens TAOK3 in HumanCyc, through Pathway Commons
The pairs below are inferred automatically from reactions and complexes. Any citations are for those, not for the pair itself.

TAOK3 catalyses a step that follows the step catalysed by OGA [PMID 11788610].